Relations of Homo sapiens SGK3 in PhosphoSitePlus, through Pathway Commons

SGK3 controls phosphorylation of FLII [PMID 17081983, 19293151, 19651622, 20068231, 20363803, 20562096 and 14 more]; GSK3B [PMID 7980435, 8985174, 9722592, 10716737, 11035810, 11254732 and 341 more]; HSD17B4 [PMID 19369195, 20886841, 21659604, 23186163, 23312004, 23749302 and 4 more]; ITCH [PMID 16888620]; LCP1 [PMID 10446213, 16625055, 16636079, 17294403, 18452278, 19367720 and 33 more]; MDM2 [PMID 11504915, 11715018, 11850850, 11960368, 11983168, 15001356 and 50 more]; WDR44 [PMID 18452278, 20068231, 20736484, 21983960, 22499768, 23186163 and 5 more].
SGK3 has its phosphorylation controlled by PDPK1 [PMID 10548550, 16790420, 22322096, 26411369, 27481935, 31821448 and 3 more].